Pathway figure: Signaling pathways and crosstalk mechanisms of H2S and ROS in oxidative stress
Paper: Hydrogen Sulfide in the Oxidative Stress Response of Plants: Crosstalk with Reactive Oxygen Species. Zhiya Liu, et al. Int J Mol Sci. 2024 Feb;25(3). PMC10856001, F3
Automatic matches of the figure's words to Homo sapiens gene names (unchecked): HOXD13, SFTPD, DCD, DEGS1, H6PD, ARSA, GPLD1, PLD1, PLD2, PLD3, PLD4, PLD5, PLD6, ABCB6, HAO1, CAT, CRAT, GLYAT

Caption: Signaling pathways and crosstalk mechanisms of H2S and ROS in oxidative stress. (A) H2S and H2O2 play positive roles in stomatal closure and the maintenance of redox homeostasis by regulating multiple signaling pathways. (B) Oxidative stress leads to the accumulation of intracellular H2S and ROS, triggering the production of H2S by means of desulfurizing enzyme activities, such as that of L-C/Des. (C) H2S and/or H2O2 positively regulate stomatal closure through post-translational modification mechanisms, such as protein persulfuration in the ABA signaling pathway, forming a complex regulatory loop with the ABA signaling pathway. (D) Potential sites of H2S and H2O2 interactions. H2S signaling is detected in peroxisomes, whereas CAT and GOx can be inhibited by H2S through PTM actions, such as persulfuration, thus maintaining redox homeostasis. Red upward arrows represent release pathways, red dashed arrows represent uncertain pathways
